MYCN down-regulation by didymin and based on network analyses of our proteomic studies that focused on cancer-related pathways active in NB cells
Didymin: an orally active citrus flavonoid for targeting neuroblastoma. Sharad S. Singhal, et al. Oncotarget. 2017 Apr 25;8(17):29428-29441. PMC5438742, F2

Schematic showing MYCN down-regulation by didymin and based on network analyses of our proteomic studies that focused on cancer-related pathways active in NB cells. The MAPK/ERK pathway (also known as the Ras-Raf-MEK-ERK pathways) is a cell-signaling pathway that plays a vital role in normal cell division and growth. Mutations that result in constitutive activation of the MAPK/ERK pathway have been implicated in a broad range of solid tumors and are associated with tumor resistance to standard cancer therapies. Inhibition of MEK, which is pivotal protein kinase in the MAPK/ERK pathway, may block growth of solid tumors and interfere with development of resistance. Didymin inhibits MYCN through Raf-dependent and -independent mechanisms by inhibiting CDE through RKIP, GRK, PKC, and the Let-7 micro-RNA.

Automatic matches of the figure's words to Homo sapiens gene names (unchecked): MMP1, BACH1, EGF, EGFR, HIF1A, RALBP1, GRK2, ATF2, MYC, MDM2, CDC42, RHO, GSK3B
